SDMA Signaling (PW064750)

Organism: Homo sapiens
Category: Signaling

Proteins:
Interleukin-1 receptor-associated kinase 4 (IRAK4, Q9NWZ3); Interleukin-1 receptor-associated kinase 1 (IRAK1, P51617); TNF receptor-associated factor 6 (TRAF6, Q9Y4K3); TGF-beta-activated kinase 1 and MAP3K7-binding protein 1 (TAB1, Q15750); TGF-beta-activated kinase 1 and MAP3K7-binding protein 2 (TAB2, Q9NYJ8); Mitogen-activated protein kinase kinase kinase 7 (MAP3K7, O43318); Nuclear factor NF-kappa-B p105 subunit (NFKB1, P19838); NF-kappa-B inhibitor alpha (NFKBIA, P25963); Transcription factor p65 (RELA, Q04206); Cytochrome c oxidase subunit 2 (MT-CO2, P00403); NADH-ubiquinone oxidoreductase chain 1 (MT-ND1, P03886); Complex I intermediate-associated protein 30, mitochondrial (NDUFAF1, Q9Y375); Insulin (INS, P01308); Insulin receptor (INSR, P06213); Toll-like receptor 1 (TLR1, Q15399); Toll-like receptor 2 (TLR2, O60603); Toll/interleukin-1 receptor domain-containing adapter protein (TIRAP, P58753); Myeloid differentiation primary response protein MyD88 (MYD88, Q99836); Toll-like receptor 6 (TLR6, Q9Y2C9); NADH dehydrogenase [ubiquinone] 1 alpha subcomplex subunit 1 (NDUFA1, O15239); Evolutionarily conserved signaling intermediate in Toll pathway, mitochondrial (ECSIT, Q9BQ95)

Compounds and other labels in the diagram:
Antigen; Insulin; Insulin Resistance; IRAK4; MyD88; NF-κB; Proliferation; Symmetric dimethylarginine

References:
PMID 21864208, PMID 21817129, PMID 23935249, PMID 23477738, PMID 18029230, PMID 24384568